Reaction: 1-Acyl-sn-glycerol 3-phosphate + NADP+ <=> Acylglycerone phosphate + NADPH + H+
KEGG reaction R02756

Equation:
1-Acyl-sn-glycerol 3-phosphate + NADP+ <=> Acylglycerone phosphate + NADPH + H+

Compounds:
  NADPH (C00005, C21H30N7O17P3)
  NADP+ (C00006, C21H29N7O17P3)
  H+ (C00080, H)
  1-Acyl-sn-glycerol 3-phosphate (C00681, C4H8O7PR)
  Acylglycerone phosphate (C03372, C4H6O7PR)

Substrate-product pairs:
  NADPH / NADP+ (RC00001)
  1-Acyl-sn-glycerol 3-phosphate / Acylglycerone phosphate (RC00029)

Pathways:
  Glycerophospholipid metabolism (map00564)
  Metabolic pathways (map01100)

Enzymes:
  acylglycerone-phosphate reductase (EC 1.1.1.101)

Orthologs:
  1-acylglycerone phosphate reductase (AYR1, K06123): budding yeast AYR1
